Compound: Cularimine
KEGG compound C09410

## Properties
Formula: C19H21NO4
Exact mass: 327.1471
Mol weight: 327.37

## Cross-references
CAS: 479-42-5
PubChem: 11601
KNApSAcK: C00001841
NIKKAJI: J2.769.822K
